Model for the regulation of Salmonella biofilm formation by the Rcs phosphorelay pathway
Salmonella Biofilm Development Depends on the Phosphorylation Status of RcsB. Cristina Latasa, et al. J Bacteriol. 2012 Jul;194(14):3708-3722. PMC3393492, F7

Model for the regulation of Salmonella biofilm formation by the Rcs phosphorelay pathway. In this model, when the Rcs system is off, the unphosphorylated form of RcsB induces the expression of CsgD. The ensuing CsgD induces the expressions of genes encoding curli fimbriae and the diguanylate cyclase AdrA. The accumulation of AdrA enhances the levels of the secondary messenger c-di-GMP, which activates the synthesis of cellulose and biases flagellar rotation toward the counterclockwise direction through binding to YcgR (). When the Rcs system is on, the levels of phosphorylated RcsB increase, leading to the repression of CsgD in a mechanism partially dependent on the small noncoding RNA RprA. Moreover, the flagellar master genes flhDC and some genes required for the intestinal phase of infection are repressed, whereas genes involved in the synthesis of the colanic acid capsule and factors required for persistent infection are upregulated.
